EC 2.4.1.37: fucosylgalactoside 3-alpha-galactosyltransferase (BRENDA) (part 3 of 3)

Jorgensen, R.; Batot, G.; Mannerstedt, K.; Imberty, A.; Breton, C.; Hindsgaul, O.; Royant, A.; Palcic, M.M. Structures of a human blood group glycosyltransferase in complex with a photo-activatable UDP-Gal derivative reveal two different binding conformations (2014), Acta Crystallogr. Sect. F, 70, 1015-1021.
Organisms: Homo sapiens
Protein: ABO (P16442)
Natural substrates and products: UDP-alpha-D-galactose + alpha-L-fucosyl-(1,2)-D-galactosyl-R -> UDP + alpha-D-galactosyl-(1,3)-[alpha-L-fucosyl(1,2)]-D-galactosyl-R
Names used: GTB

Sindhuwinata, N.; Grimm, L.L.; Weissbach, S.; Zinn, S.; Munoz, E.; Palcic, M.M.; Peters, T. Thermodynamic signature of substrates and substrate analogs binding to human blood group B galactosyltransferase from isothermal titration calorimetry experiments (2013), Biopolymers, 99, 784-795.
Organisms: Homo sapiens
Natural substrates and products: UDP-alpha-D-galactose + alpha-L-fucosyl-(1,2)-D-galactosyl-R -> UDP + alpha-D-galactosyl-(1,3)-[alpha-L-fucosyl(1,2)]-D-galactosyl-R
Inhibitors (-): 2-amino-2-deoxy-D-galactosamine; alpha-L-Fuc-(1,2)-beta-D-3-amino-3-deoxy-Gal-O-octyl; alpha-L-Fucp-(1,2)-beta-D-(3-amino-3-deoxy)-Galp-O-(CH2)7-CH3; beta-D-(3-amino-3-desoxy)-Galp-O-(CH2)7-CH3; not inhibited by ethanolamine, 2-amino-2-deoxy glucosamine, and 2-amino-2-deoxy-mannosamine
Cloning: expressed in Escherichia coli BL21 cells
Names used: blood group B galactosyltransferase; GTB

Johal, A.R.; Blackler, R.J.; Alfaro, J.A.; Schuman, B.; Borisova, S.; Evans, S.V. pH-induced conformational changes in human ABO(H) blood group glycosyltransferases confirm the importance of electrostatic interactions in the formation of the semi-closed state (2014), Glycobiology, 24, 237-246.
Organisms: Homo sapiens
Protein: ABO (P16442)
Natural substrates and products: UDP-alpha-D-galactose + alpha-L-fucosyl-(1,2)-D-galactosyl-R -> UDP + alpha-D-galactosyl-(1,3)-[alpha-L-fucosyl(1,2)]-D-galactosyl-R
pI: 9 (calculated from amino acid sequence)
Crystal structure: in complex with UDP and galactose, using 1% (w/v) PEG 4000, 4.5-5% (w/v) 2-methyl-2,4-pentanediol, 100 mM ammonium sulfate, 70 mM sodium chloride, 50 mM N-[2-acetamido]-2-iminodiacetic acid buffer pH 7.5, 30 mM sodium acetate buffer pH 4.6 and 5 mM MnCl2
Names used: ABO(H) blood group B alpha-1,3-galactosyltransferase; GTB

Gagnon, S.M.; Meloncelli, P.J.; Zheng, R.B.; Haji-Ghassemi, O.; Johal, A.R.; Borisova, S.N.; Lowary, T.L.; Evans, S.V. High resolution structures of the human ABO(H) blood group enzymes in complex with donor analogs reveal that the enzymes utilize multiple donor conformations to bind substrates in a stepwise manner (2015), J. Biol. Chem., 290, 27040-27052.
Organisms: Homo sapiens
Protein: ABO (P16442)
Natural substrates and products: UDP-alpha-D-galactose + alpha-L-fucosyl-(1,2)-D-galactosyl-R -> UDP + alpha-D-galactosyl-(1,3)-[alpha-L-fucosyl(1,2)]-D-galactosyl-R
Function: physiological function (the enzyme catalyzes the final step in ABO(H) blood group B antigen synthesis through sugar transfer from activated donor to the H antigen acceptor)
Crystal structure: using 1% (w/v) polyethylene glycol 4000, 4.5-5% (w/v) 2-methyl-2,4-pentanediol, 100 mM ammonium sulfate, 70 mM sodium chloride, 50 mM N-[2-acetamido]-2-iminodiacetic acid buffer, pH 7.5, 30 mM sodium acetate buffer, pH 4.6, and 5 mM MnCl2
Names used: alpha-(1->3)-galactosyltransferase; GTB

Wagner, G.K.; Pesnot, T.; Palcic, M.M.; Jorgensen, R. Novel UDP-GalNAc Derivative structures provide insight into the donor specificity of human blood group glycosyltransferase (2015), J. Biol. Chem., 290, 31162-31172.
Organisms: Homo sapiens
Protein: ABO (P16442)
Natural substrates and products: UDP-alpha-D-galactose + alpha-L-fucosyl-(1,2)-D-galactosyl-R -> UDP + alpha-D-galactosyl-(1,3)-[alpha-L-fucosyl(1,2)]-D-galactosyl-R
Names used: ABO(H) blood group B alpha-(1->3)-galactosyltransferase; alpha-(1->3)-galactosyltransferase; GTB

Schaefer, K.; Sindhuwinata, N.; Hackl, T.; Koetzler, M.P.; Niemeyer, F.C.; Palcic, M.M.; Peters, T.; Meyer, B. A nonionic inhibitor with high specificity for the UDP-Gal donor binding site of human blood group B galactosyltransferase: design, synthesis, and characterization (2013), J. Med. Chem., 56, 2150-2154.
Organisms: Homo sapiens
Natural substrates and products: UDP-alpha-D-galactose + alpha-L-fucosyl-(1,2)-D-galactosyl-R -> UDP + alpha-D-galactosyl-(1,3)-[alpha-L-fucosyl(1,2)]-D-galactosyl-R
Inhibitors (-): 9-(5-O-alpha-D-galactopyranosyl)-D-arabinityl-1,3,7-trihydropurine-2,6,8-trione (extremely specific inhibitor)
Names used: blood group B galactosyltransferase; GTB

Grimm, L.; Weissbach, S.; Fluegge, F.; Begemann, N.; Palcic, M.; Peters, T. Protein NMR studies of substrate binding to human blood group A and B glycosyltransferases (2017), ChemBioChem, 18, 1260-1269 .
Organisms: Homo sapiens
Protein: ABO (P16442)
Crystal structure: enzyme adopts an open conformation in the absence of substrates. Binding of the donor substrate UDP-Gal or of UDP induces a semiclosed conformation. In the presence of both donor and acceptor substrates, the enzymes shift towards a closed conformation with ordering of an internal loop and the C-terminal residues, which then completely cover the donor-binding pocket. The enzyme shows substantial plasticity and conformational flexibility. Residues Ile123 at the bottom of the UDP binding pocket, and Ile192 as part of the internal loop are significantly disturbed upon stepwise addition of UDP and H-disaccharide-O-CH3

Weissbach, S.; Fluegge, F.; Peters, T. Substrate binding drives active-site closing of human blood group B balactosyltransferase as revealed by hot-spot labeling and NMR spectroscopy experiments (2018), ChemBioChem, 19, 970-978 .
Organisms: Homo sapiens
Protein: ABO (P16442)
Crystal structure: study of substrate-induced conformational transitions of GTB. Acceptor binding is fast on the chemical-shift timescale with rather small chemical-shift perturbations in the range of less than approximately 20 Hz. Donor or acceptor binding to GTB saturated with acceptor or donor substrate, respectively, is slow (below 10 Hz). Substrate binding drives the enzyme into the closed state required for catalysis

Fluegge, F.; Peters, T. Insights into allosteric control of human blood group A and B glycosyltransferases from dynamic NMR (2019), ChemistryOpen, 8, 760-769 .
Organisms: Homo sapiens
Protein: ABO (P16442)
Crystal structure: Methyl-TROSY-based titration experiments in combination with zz-exchange experiments show dramatic changes of binding kinetics associated with allosteric interactions between donor-type and acceptor-type ligands. Binding of the acceptor substrates H-disaccharide, H-type II trisaccharide, and H-type VI trisaccharide affects the chemical shifts of the 13C-methyl groups of Met 266, Val 299, Leu 324, and Leu 329, which belong to the acceptor substrate binding pocket

Strecker, C.; Peters, H.; Hackl, T.; Peters, T.; Meyer, B. Fragment growing to design optimized inhibitors for human blood group B galactosyltransferase (GTB) (2019), ChemMedChem, 14, 1336-1342 .
Organisms: Homo sapiens
Protein: ABO (P16442)
Inhibitors (-): 1-(3-phenyl-1,2,4-thiadiazol-5-yl)piperazine; 1-[3-(naphthalen-1-yl)-1,2,4-thiadiazol-5-yl]piperazine
Ki: 0.271 mM for 1-[3-(naphthalen-1-yl)-1,2,4-thiadiazol-5-yl]piperazine (pH not specified in the publication, temperature not specified in the publication); 0.8 mM for 1-(3-phenyl-1,2,4-thiadiazol-5-yl)piperazine (pH not specified in the publication, temperature not specified in the publication)

Blackler, R.J.; Gagnon, S.M.; Polakowski, R.; Rose, N.L.; Zheng, R.B.; Letts, J.A.; Johal, A.R.; Schuman, B.; Borisova, S.N.; Palcic, M.M.; Evans, S.V. Glycosyltransfer in mutants of putative catalytic residue Glu303 of the human ABO(H) A and B blood group glycosyltransferases GTA and GTB proceeds through a labile active site (2017), Glycobiology, 27, 370-380 .
Organisms: Homo sapiens
Protein: ABO (P16442)
Substrates and products: UDP-alpha-D-galactose + alpha-Fuc-(1->2)-beta-D-Gal-(CH2)7CH3 -> UDP + alpha-D-Gal-(1->3)-[alpha-Fuc-(1->2)]-beta-D-Gal-(CH2)7CH3
KM: 0.036 mM for UDP-alpha-D-galactose (mutant E303C, pH 7.0, 37°C); 0.074 mM for UDP-alpha-D-galactose (mutant E303A, pH 7.0, 37°C); 0.19 mM for alpha-Fuc-(1->2)-beta-D-Gal-(CH2)7CH3 (mutant E303C, pH 7.0, 37°C); 0.211 mM for UDP-alpha-D-galactose (mutant E303D, pH 7.0, 37°C); 0.98 mM for alpha-Fuc-(1->2)-beta-D-Gal-(CH2)7CH3 (mutant E303A, pH 7.0, 37°C); 2.64 mM for alpha-Fuc-(1->2)-beta-D-Gal-(CH2)7CH3 (mutant E303D, pH 7.0, 37°C)
kcat: 0.0004 s-1 for alpha-Fuc-(1->2)-beta-D-Gal-(CH2)7CH3 (mutant E303A, pH 7.0, 37°C); 0.0058 s-1 for alpha-Fuc-(1->2)-beta-D-Gal-(CH2)7CH3 (mutant E303D, pH 7.0, 37°C); 1.3 s-1 for alpha-Fuc-(1->2)-beta-D-Gal-(CH2)7CH3 (mutant E303C, pH 7.0, 37°C)
Variants: E303A (residue E303 plays a critical role in maintaining the stability of a strained double-turn in the active site through several hydrogen bonds); E303C (residue E303 plays a critical role in maintaining the stability of a strained double-turn in the active site through several hydrogen bonds. Mutant retains significant activity despite disrupted active site architecture); E303D (residue E303 plays a critical role in maintaining the stability of a strained double-turn in the active site through several hydrogen bonds. Mutant retains significant activity despite disrupted active site architecture); E303Q (residue E303 plays a critical role in maintaining the stability of a strained double-turn in the active site through several hydrogen bonds. Mutant maintains active site architecture but exhibits zero activity); the enzymes GTA, EC 2.4.1.40, and GTB have nearly identical sequences, while the corresponding mutants of GTA/GTB have up to a 13fold difference in their residual activities relative to wild type.The mutated Cys, Asp and Gln functional groups are no more than 0.8 A further from the anomeric carbon of donor substrate compared to wild type
Crystal structure: wild-type and mutants E303A, E303C, E303D, E303Q
Names used: GTB

Gagnon, S.M.L.; Legg, M.S.G.; Sindhuwinata, N.; Letts, J.A.; Johal, A.R.; Schuman, B.; Borisova, S.N.; Palcic, M.M.; Peters, T.; Evans, S.V. High-resolution crystal structures and STD NMR mapping of human ABO(H) blood group glycosyltransferases in complex with trisaccharide reaction products suggest a molecular basis for product release (2017), Glycobiology, 27, 966-977 .
Organisms: Homo sapiens
Protein: ABO (P16442)
Crystal structure: structures of isoforms GTA and GTB in complex with their respective trisaccharide products. A conflict exists between the transferred sugar monosaccharide and the beta-phosphate of the UDP donor. The mechanism of product release shows monosaccharide transfer to the H-antigen acceptor induces active site disorder and ejection of the UDP leaving group prior to trisaccharide egress

Gagnon, S.; Legg, M.; Polakowski, R.; Letts, J.; Persson, M.; Lin, S.; Zheng, R.; Rempel, B.; Schuman, B.; Haji-Ghassemi, O.; Borisova, S.; Palcic, M.; Evans, S. Conserved residues Arg188 and Asp302 are critical for active site organization and catalysis in human ABO(H) blood group A and B glycosyltransferases (2018), Glycobiology, 28, 624-636 .
Organisms: Homo sapiens
Protein: EPCAM (P16422)
Substrates and products: UDP-alpha-D-galactose + alpha-Fuc-(1->2)-beta-D-Gal-(CH2)7CH3 -> UDP + alpha-D-Gal-(1->3)-[alpha-Fuc-(1->2)]-beta-D-Gal-(CH2)7CH3
KM: 0.027 mM for UDP-alpha-D-galactose (wild-type, pH 7.0, 37°C); 0.053 mM for UDP-alpha-D-galactose (mutant D302C, pH 7.0, 37°C); 0.088 mM for alpha-Fuc-(1->2)-beta-D-Gal-(CH2)7CH3 (wild-type, pH 7.0, 37°C); 0.1 mM for alpha-Fuc-(1->2)-beta-D-Gal-(CH2)7CH3 (mutant D302E/D316E, pH 7.0, 37°C); 0.101 mM for UDP-alpha-D-galactose (mutant R188K, pH 7.0, 37°C); 0.101 mM for alpha-Fuc-(1->2)-beta-D-Gal-(CH2)7CH3 (mutant R188K, pH 7.0, 37°C); 0.112 mM for UDP-alpha-D-galactose (mutant D302E/D316E, pH 7.0, 37°C); 0.117 mM for alpha-Fuc-(1->2)-beta-D-Gal-(CH2)7CH3 (mutant D302A/D316A, pH 7.0, 37°C); 0.17 mM for UDP-alpha-D-galactose (mutant D302A/D316A, pH 7.0, 37°C); 0.332 mM for alpha-Fuc-(1->2)-beta-D-Gal-(CH2)7CH3 (mutant D302C, pH 7.0, 37°C)
kcat: 0.0006 s-1 for alpha-Fuc-(1->2)-beta-D-Gal-(CH2)7CH3 (mutant R188K, pH 7.0, 37°C); 0.002 s-1 for alpha-Fuc-(1->2)-beta-D-Gal-(CH2)7CH3 (mutant D302A/D316A, pH 7.0, 37°C); 0.46 s-1 for alpha-Fuc-(1->2)-beta-D-Gal-(CH2)7CH3 (mutant D302C, pH 7.0, 37°C); 2.4 s-1 for alpha-Fuc-(1->2)-beta-D-Gal-(CH2)7CH3 (mutant D302E/D316E, pH 7.0, 37°C); 5.1 s-1 for alpha-Fuc-(1->2)-beta-D-Gal-(CH2)7CH3 (wild-type, pH 7.0, 37°C)
Variants: D302A (almost complete loss of activity); D302A/D316A (strong decrease in kcat value); D302C (kcat value is 9% that of wild-type GTB); D302E (kcat value is 47% that of wild-type GTB); D302E/D316E (50% decrease in kcat value); D302L (almost complete loss of activity); R188K (almost complete loss of activity)
Crystal structure: structures of wild-type and mutants D302A, D302C, D302L, R188K. Conserved active site residues Arg188 and Asp302 are critical for catalysis, and disruption of their hydrogen bond network through mutation can dramatically decrease enzymatic activity

Fluegge, F.; Peters, T. Complete assignment of Ala, Ile, Leu, Met and Val methyl groups of human blood group A and B glycosyltransferases using lanthanide-induced pseudocontact shifts and methyl-methyl NOESY (2018), J. Biomol. NMR, 70, 245-259 .
Organisms: Homo sapiens
Protein: ABO (P16442)
Crystal structure: assignment of all methyl resonance signals in Ala, Ile, Leu, Met and Val labeled samples of GTA and GTB by lanthanide-induced pseudocontact shifts and methyl-methyl NOESY. The fully closed state is not adopted in the presence of lanthanide ions

Yamamoto, M.; Cid, E.; Yamamoto, F. Crosstalk between ABO and Forssman (FORS) blood group systems FORS1 antigen synthesis by ABO gene-encoded glycosyltransferases (2017), Sci. Rep., 7, 41632 .
Organisms: Mus musculus
Protein: Abo (P38649)
Substrates and products: mouse ABO gene-encoded cis-AB transferase contains the GlyGlyAla tripeptide sequence, which is also found in the majority of GBGT1 genes encoding Forssman glycolipid synthase, EC 2.4.1.88. Mouse cis-AB transferase with the GlyGlyAla tripeptide sequence, but not the human cis-AB transferase with the LeuGlyAla, exhibits Forssman glycolipid synthase activity equivalent of mouse GBGT1 gene-encoded Forssman glycolipid synthase; products: (not stated)
Names used: cis-AB-transferase; histo-blood group ABO system transferase

Cid , E.; Yamamoto, M.; Yamamoto, F. Amino acid substitutions at sugar-recognizing codons confer ABO blood group system-related alpha1,3 Gal(NAc) transferases with differential enzymatic activity (2019), Sci. Rep., 9, 846 .
Organisms: Homo sapiens
Protein: ABO (P16442)
Variants: amino acids at codons 266 and 268 of human isoforms GTA, EC 2.4.1.40, and GTB, EC 2.4.1.37, are crucial to their distinct sugar specificities. In vitro mutagenized GTAs/GTBs having any of 20 possible amino acids at those codons show that those codons determine the transferase activity and sugar specificity

Yamamoto, M.; Tarasco, M.C.; Cid, E.; Kobayashi, H.; Yamamoto, F. ABO blood group A transferase and its codon 69 substitution enzymes synthesize FORS1 antigen of FORS blood group system (2019), Sci. Rep., 9, 9717 .
Organisms: Homo sapiens
Protein: ABO (P16442)
Function: physiological function (the deletion of exon 3 or 4, but not of exon 2 or 5, of human GTA transcripts bestows moderate Forssman glycolipid synthase activity. Strong Forssman glycolipid synthase activity is attained, in addition to GTA and GTB activities, by cointroducing one of those deletions and the replacement of the LeuGlyGly tripeptide sequence at codons 266 to 268 by GlyGlyAla substitution, i.e. to the residues of Forssman glycolipid synthase)
Cloning: expression in COS-1 cell